Developmental signaling that govern CSCs and therapy resistance
Drug resistance and Cancer stem cells. Yuan Li, et al. Cell Commun Signal. 2021;19:19. PMC7885480, F1

Developmental signaling that govern CSCs and therapy resistance. a. Hippo signlaing consists of a core kinase cascade in which Mst1/2 forms a complex with the adaptor SAV1 that phosphorylates the kinases LATS1/2. LATS1/2 then phosphorylates and represses the transcriptional coactivators YAP1 and TAZ by promoting their degradation and cytoplasmic retention. When deregulation of the Hippo signaling by deletion or mutation of these kinases, YAP/TAZ accumulate in the nuclear and binds to its transcription factor Tead1–4 and upregulation of its target genes involving cell proliferation, CSCs properties and drug resistance. b. When SHH reaches its target cell, it binds to the PTCH1 receptor. The binding of SHH relieves SMO inhibition, leading to activation of the GLI transcription factors. Activated GLI accumulates in the nucleus and controls the transcription of hedgehog target genes. c. The Wnt/β-catenin pathway is important for CSC maintenance. In the canonical pathway, Wnt ligands bind to transmembrane Frizzled receptor, leading to the recruitment of Dvl protein. Dvl triggers the cytoplasmic accumulation of β-catenin which translocates into the nucleus, where it forms a complex with TCF/LEF that control genes in CSCs and therapy resistance. d. Notch signaling is activated through cell-to-cell contact. Ligands bind to Notch receptors on the target cell. This allows intracellular cleavage through γ-secretase, producing NICD. NICD translocates to the nucleus binding with CSL complex, triggering transcription and leading to CSC maintenance, metastasis and chemo-resistance. e. JAK-STAT signaling is made of three major proteins: cell-surface receptors, JAKs, and STATs. Once a ligand binds to the receptor, JAKs phosphorylates the receptor (gp130) which allows STAT proteins binds and be phosphorylated by JAKS to form a dimer. The phosphorylated STAT dimer enters the nucleus, binds to DNA, and causes transcription of target genes

Candidate Homo sapiens genes, from OCR of the figure and alias matching: SHH, SMO, PTCH1, NF1, NF2, SAV1, SUFU, MST1, KIF3A, APC, LATS1, LATS2, YAP1, CTNNB1, GLI3, TEAD1, TEAD2, TEAD4, TEAD3
